MNXR162112: Phospholipase D (20:5(5Z,8Z,11Z,14Z,17Z)/16:0) (phosphatidylcholine)

Reaction: 1-5,8,11,14,17-eicosapentaenoyl-2-hexadecanoyl-sn-glycerol-3-phosphate + choline = Phosphatidylcholine(20:5(5Z,8Z,11Z,14Z,17Z)/16:0) + H2O
Not balanced or not checked.
Compounds:
- 1-5,8,11,14,17-eicosapentaenoyl-2-hexadecanoyl-sn-glycerol-3-phosphate (MNXM1093573; biggM:pa205n3160)
- choline (MNXM90; chebi:15354), C5H14NO, charge 1, SMILES C[N+](C)(C)CCO
- Phosphatidylcholine(20:5(5Z,8Z,11Z,14Z,17Z)/16:0) (MNXM1093794; biggM:pc205n3160)
- H2O (WATER; mnx:WATER), H2O, charge 0, SMILES [H]O[H]

The same reaction in each source database:
- BiGG PLDPC_EPA_PALM_c (Phospholipase D (20:5(5Z,8Z,11Z,14Z,17Z)/16:0) (phosphatidylcholine)): Choline C5H14NO + H+ + 1-5,8,11,14,17-eicosapentaenoyl-2-hexadecanoyl-sn-glycerol-3-phosphate = H2O H2O + Phosphatidylcholine(20:5(5Z,8Z,11Z,14Z,17Z)/16:0)
